# AT2G05260, alpha/beta-Hydrolases superfamily protein (Arabidopsis thaliana)

Lipid-related gene in the LIPID MAPS Proteome Database (LMP009823). Gene ID 815074. UniProt Q9SJ35, A8MQF2.

Synonyms: F5G3.16; F5G3_16
GO function: hydrolase activity (IEA)
GO process: lipid metabolic process (IEA)
Domains: Alpha/Beta hydrolase fold; Fungal lipase-like domain